ADP-ribose pyrophosphatase, mitochondrial (gene NUDT9, UniProt Q9BW91, HMDBP00639, locus 4q22.1); also called ADP-ribose diphosphatase, ADP-ribose phosphohydrolase, ADPR-PPase, Adenosine diphosphoribose pyrophosphatase, Nucleoside diphosphate-linked moiety X motif 9, Nudix motif 9

Organism: Homo sapiens
EC: 3.6.1.13
Location: Isoform 1:Mitochondrion
General function: Involved in hydrolase activity
Specific function: Hydrolyzes ADP-ribose (ADPR) to AMP and ribose 5'-phosphate.
Domains: NUDIX (PF00293)

Reactions
reaction R01054 (experimental data)

Associated metabolites
Magnesium; Manganese; ADP; Adenosine diphosphate ribose; Water; Adenosine monophosphate; D-Ribose 5-phosphate

Pathways
Purine metabolism (map00230)

Gene Ontology
Biological process: IDP catabolic process; ADP catabolic process
Cellular component: intracellular; mitochondrion
Function: hydrolase activity; catalytic activity
Molecular function: adenosine-diphosphatase activity; ADP-sugar diphosphatase activity; ADP-ribose diphosphatase activity

References
PMID 14702039, PMID 15489334, PMID 18669648, PMID 17924679, PMID 12975309, PMID 16303743, PMID 11385575, PMID 11825615, PMID 12427752, PMID 12897971, PMID 12948489